6-formylindolo(3,2-b)carbazole
Coturnix japonica, Comparative Toxicogenomics Database, MeSH C111855

6-formylindolo(3,2-b)carbazole results in increased expression of mRNA:
- CYP1A1, CYP1A5 (PMID 26456929)
- AHR (PMID 25093689)
